Aromatic Terpenes and Their Biosynthesis in Dendrobium, and Conjecture on the Botanical Perfumer Mechanism
Aromatic Terpenes and Their Biosynthesis in Dendrobium, and Conjecture on the Botanical Perfumer Mechanism. Zhihui Du, et al. Curr Issues Mol Biol. 2023 Jul;45(7). PMC10378317, F3

Terpene biosynthetic pathway of Dendrobium

Candidate Homo sapiens genes, from OCR of the figure and alias matching: ACAT1, CES1, SOAT1, CTSL, NLN, SLC16A1, MCAT, MCPH1, HMGA1, MVK, PMVK, CXCL9, CMPK1, GATA3, FDPS, MSX2
